References for The α-Latrotoxin (Latrotoxin) Family (TC 1.C.63)

Chen, M., D. Blum, L. Engelhard, S. Raunser, R. Wagner, and C. Gatsogiannis. (2021). Molecular architecture of black widow spider neurotoxins. Nat Commun 12: 6956.
Dulubova, I.E., V.G. Krasnoperov, M.V. Khvotchev, K.A. Pluzhnikov, T.M. Volkova, E.V. Grishin, H. Vais, D.R. Bell, and P.N. Usherwood. (1996). Cloning and structure of δ-latroinsectotoxin, a novel insect-specific member of the latrotoxin family: functional expression requires C-terminal truncation. J. Biol. Chem. 271: 7535-7543.
Hurlbut, W.P., E. Chieregatti, F. Valtorta, and C. Haimann. (1994). Alpha-latrotoxin channels in neuroblastoma cells. J. Membr. Biol. 138: 91-102.
Krasnoperov, V., M.A. Bittner, W. Mo, L. Buryanovsky, T.A. Neubert, R.W. Holz, K. Ichtchenko, and A.G. Petrenko. (2002a). Protein-tyrosine phosphatase-σ is a novel member of the functional family of α-latrotoxin receptors. J. Biol. Chem. 277: 35887-35895.
Krasnoperov, V., Y. Lu, L. Buryanovsky, T.A. Neubert, K. Ichtchenko, and A.G. Petrenko. (2002b). Post-translational proteolytic processing of the calcium-independent receptor of α-latrotoxin (CIRL), a natural chimera of the cell adhesion protein and the G protein-coupled receptor. Role of the G protein-coupled receptor proteolysis site (GPS) motif. J. Biol. Chem. 277: 46518-46526.
Lajus, S., P. Vacher, D. Huber, M. Dubois, M.N. Benassy, Y. Ushkaryov, and J. Lang. (2006). Alpha-latrotoxin induces exocytosis by inhibition of voltage-dependent K+ channels and by stimulation of L-type Ca2+ channels via latrophilin in β-cells. J. Biol. Chem. 281: 5522-5531.
Luch, A. (2010). Mechanistic insights on spider neurotoxins. EXS. 100: 293-315.
Shatursky, O.Y., T.M. Volkova, N.H. Himmelreich, and E.V. Grishin. (2007). The geometry of the ionic chànnel lumen formed by α-latroinsectotoxin from black widow spider venom in the bilayer lipid membranes. Biochim. Biophys. Acta. 1768: 2757-2763.
Tarasenko, A.S., L.G. Storchak, and N.H. Himmelreich. (2008). α-Latrotoxin affects mitochondrial potential and synaptic vesicle proton gradient of nerve terminals. Neurochem Int 52: 392-400.